Dock1: innate immunity interactions
Curated in InnateDB. Organism: Mus musculus.

- Elmo1 interacts with Dock1 (physical association). coimmunoprecipitation, epithelial cell, embryonic kidney cell line, PMID 20829512